Organism: not recorded

Reactions catalysed
Adenosine triphosphate + Riboflavin => Adenosine diphosphate + Flavin Mononucleotide

Enzyme or complex: Riboflavin kinase (rfk, UniProt E7FE37)